ModelSEED biochemistry: EC 5.99.1

2 reactions.

rxn26098 | RXN0-5100.c | DNA-Segment-Placeholder <=> DNA-Segment-in-Reverse-Orientations | EC 5.99.1.-; MetaCyc RXN0-5100; not balanced as written (CPDFORMERROR)
rxn02818 | Benzyl-thiocyanate isomerase | Benzyl thiocyanate <=> Benzyl isothiocyanate | EC 5.99.1.1; KEGG R04010; MetaCyc THIOCYANATE-ISOMERASE-RXN; Rhea 10004, 10005, 10006, 10007; also called isothiocyanate isomerase; thiocyanate isomerase